Candidate Homo sapiens genes, from OCR of the figure and alias matching: GRB2, CBL, GAB1, RAD51, PTEN, RBBP6, MRE11

Caption: Illustration of GRB2 in humans and other organisms, highlighting its role in signal transduction and depicting the subcellular localization of GRB2. (a) A sequence alignment of ASH (the rat homologue of GRB2), Sem-5 (GRB2 homolog in C. elegans), and Homo sapiens GRB2. Conservative substitutions are indicated by red capital letters; (b) Schematic representation of the domain structure of GRB2, ASH, and Sem-5; (c) The recognition motif of GRB2 in its three domains; (d) The MAPK and PI3K/AKT signaling pathways mediated by GRB2; (e) The subcellular location of GRB2 under receptor tyrosine kinase (RTK) activation, such as EGF/PDGF, including in the cytoplasm, nucleus, membrane, endosomes, and RTK fusion partners. Key abbreviations: GRB2, growth-factor-receptor-binding protein 2; ASH, ambiguous Src homology; Sem-5, sex muscle abnormal; SH3, Src homologous domain 3; SH2, Src homologous domain 2; RTK, receptor tyrosine kinase; SOS, Son of Sevenless; Raf, rapidly accelerated fibrosarcoma; MEK, mitogen-activated extracellular signal-regulated kinase; ERK, extracellular regulatory kinase; Gab1, GRB2-associated binder-1; PI3K, phosphati-dylinositol-3-kinase serine; Shc, Src-homology-2-domain-containing-transforming protein C; Cbl, casitas B-lineage lymphoma protooncogene; PTEN, phosphatase and tensin homologue deleted on chromosome 10; Rad51, DNA repair protein RAD51 homolog 1; RBBP6, retinoblastoma-binding protein 6; MRE11, meiotic recombination 11 homolog
Paper: The Configuration of GRB2 in Protein Interaction and Signal Transduction. Dingyi Wang, et al. Biomolecules. 2024 Mar;14(3). PMC10968029, F1
Pathway figure: Illustration of GRB2 in humans and other organisms, highlighting its role in signal transduction and depicting the subcellular localization of GRB2
